Candidate Homo sapiens genes, from OCR of the figure and alias matching: HSPA1A, HSPA4, DNAJB1, DNAJB1P1, HSP90AA1, HSP90B1, TRAP1, HSP90AB1, AR

Caption: Enzalutamide acts on the AR signaling pathway. Enzalutamide binds to the LBD and blockades the AR signaling pathway by blocking the binding of androgens to AR, impeding the AR nuclear translocation, and inhibiting the AR transcriptional activity. AR-FL: full-length androgen receptor; AR-V7: androgen receptor splice variant 7; DHT: dihydrotestosterone. HSP: heat shock proteins.
Paper: The Crucial Role of AR-V7 in Enzalutamide-Resistance of Castration-Resistant Prostate Cancer. Zeyuan Zheng, et al. Cancers (Basel). 2022 Oct;14(19):4877. PMC9563243, F2
Pathway figure: Crucial Role of AR-V7 in Enzalutamide-Resistance of Castration-Resistant Prostate Cancer
